# BBS9
Organism: Homo sapiens
Identifier: Q3SYG4
Protein name: Protein PTHB1

Regulation collected from pathway and interaction resources:
1. AR (Androgen receptor) regulates transcription of BBS9 [HTRIdb; PMID 20610535]
2. FOXP3 (Forkhead box protein P3) regulates transcription of BBS9 [HTRIdb; PMID 20554955]
3. Binding partners, no direction known: BBS1 [HINT, IntAct; PMID 17574030, 20080638, 22500027, 29039417, 31951201, 33961781]; BBS2 [HINT, IntAct; PMID 17574030, 20080638, 22139371, 22500027, 29039417]; BBS4 [HINT, IntAct; PMID 20080638, 29039417]; BBS5 [HINT, IntAct; PMID 17574030, 22500027, 29039417, 33961781]; LZTFL1 [HINT, IntAct, Lit-BM-17; PMID 22072986, 33961781, 26186194, 27173435]

Intercellular roles and location: intracellular